Pathway: 3,4-dihydroxybenzoate biosynthesis
Organism: Talaromyces marneffei (strain ATCC 18224 / CBS 334.59 / QM 7333) (Penicillium marneffei)

Class: Aromatic compound metabolism

Sub-pathway: 3,4-dihydroxybenzoate from 3-dehydroquinate
Step 1 of 2: Catabolic 3-dehydroquinase, gene qutE, UniProt B6Q3C6, EC 4.2.1.10
  3-dehydroquinate = 3-dehydroshikimate + H2O [RHEA:21096]
  Function: Is involved in the catabolism of quinate. Allows the utilization of quinate as carbon source via the beta-ketoadipate pathway.
  Evidence for the pathway: by sequence model
